Regulator: PAC1-PAC2 proteasomal chaperone complex
Type: complex
Organism: Homo sapiens
Identifier: SIGNOR-C693
Members: PSMG1, PSMG2

Targets:
PAC1-PAC2 proteasomal chaperone complex (complex) stabilizes 26S Proteasome (complex) by binding. PMID 18786393